mrap2a (ZFIN:ZDB-GENE-100729-3)
Organism: Danio rerio
Type: Gene Ontology causal activity model

Annotated activities:
- mrap2a acts causally upstream of or within regulation of growth [genetic interaction: PMID 23869017]
- mrap2a acts causally upstream of or within protein localization to cell surface [direct assay: PMID 20138960]
- mrap2a acts causally upstream of or within negative regulation of adenylate cyclase-activating G protein-coupled receptor signaling pathway [mutant phenotype: PMID 23869017]
- mrap2a acts causally upstream of or within developmental growth [mutant phenotype: PMID 23869017]
Other statements:
- mrap2a (located in Golgi apparatus) [direct assay: PMID 24709359]
- mrap2a (located in endoplasmic reticulum) [direct assay: PMID 24709359]
- mrap2a (located in plasma membrane) [direct assay: PMID 20138960]